MNXR202675: reaction in the MetaNetX namespace

Reaction: (E)-cinnamaldehyde (MNXM1364446) + hydrogen cyanide (MNXM727657) = (2S,3E)-2-hydroxy-4-phenylbut-3-enenitrile (MNXM1379820)
Mass and charge balanced.
Compounds:
- (E)-cinnamaldehyde (MNXM1364446; chebi:16731), C9H8O, charge 0, SMILES O=C/C=C/C1=CC=CC=C1
- hydrogen cyanide (MNXM727657; chebi:18407), CHN, charge 0, SMILES [H]C#N
- (2S,3E)-2-hydroxy-4-phenylbut-3-enenitrile (MNXM1379820; chebi:197325), C10H9NO, charge 0, SMILES N#C[C@@H](O)/C=C/C1=CC=CC=C1

The same reaction in each source database:
- Rhea 77507: (E)-cinnamaldehyde + hydrogen cyanide = (2S,3E)-2-hydroxy-4-phenylbut-3-enenitrile
